# STRIPAK complex, STRIP1-STRN4 variant
Organism: Homo sapiens
Complex Portal accession: CPX-8606
Also called: Striatin-interacting phosphatase and kinase complex
Assembly: Heterooctamer

Multisubunit protein phosphatase complex which acts as a signaling hub to recruit multiple catalytic and regulatory binding partners Key negative regulator of the Hippo pathway that controls tissue homeostasis and suppresses tumorigenesis. Recruited to auto-activated STK3/4 (Q13188/Q13043) via the adaptor protein SLMAP (Q14BN4) to reverse T-loop phosphorylation of these Hippo kinases, limiting their activation through feedback inhibition. Inositol hexakisphosphate acts to sense the cellular phosphate balance and may regulate phosphatase activity by stabilizing STRIP1, enabling STRIPAK assembly.

Properties: Four striatin molecules form two parallel dimers via their coiled-coil domains, which then interact in an anti-parallel fashion through their N-terminal end to further assemble into a rod-like homotetramer. Each protomer associates with the other three protomers through hydrophobic interactions. STRIP1 forms the central hub of the STRIPAK core complex and interacts with PP2CA, striatin and MOB4. Only one out of four WD40 domains of the STRN4 tetramer appears to be involved in complex formation, the remaining three may be tethered to the STRIPAK core through long, flexible linkers, binding potential regulators and substrates to the catalytic core..

Gene Ontology: FAR/SIN/STRIPAK complex (GO:0090443); regulation of hippo signaling (GO:0035330); phosphoprotein phosphatase activity (GO:0004721)

Components:
myo-inositol hexakisphosphate (CHEBI:17401), 1 copy
manganese(2+) (CHEBI:29035), 2 copies
PPP2R1A (Serine/threonine-protein phosphatase 2A 65 kDa regulatory subunit A alpha isoform, UniProt P30153), 1 copy
PPP2CA (Serine/threonine-protein phosphatase 2A catalytic subunit alpha isoform, UniProt P67775), 1 copy
STRIP1 (Striatin-interacting protein 1, UniProt Q5VSL9), 1 copy
STRN4 (Striatin-4, UniProt Q9NRL3), 4 copies
MOB4 (MOB-like protein phocein, UniProt Q9Y3A3), 1 copy

EC: 3.1.3.16
Rhea reactions: RHEA:20629
Evidence: biological system reconstruction evidence based on paralogy evidence used in manual assertion (ECO:0005546)
References: PMID 33633399